Ubiquitin-conjugating enzyme E2 B (gene UBE2B, UniProt P63146, HMDBP00595, locus 5q31.1); also called HR6B, RAD6 homolog B, Ubiquitin carrier protein B, Ubiquitin-conjugating enzyme E2-17 kDa, Ubiquitin-protein ligase B, hHR6B

Organism: Homo sapiens
Type: enzyme
EC: 2.3.2.23
Location: Cell membrane; Nucleus
General function: Involved in ATP binding
Specific function: Accepts ubiquitin from the E1 complex and catalyzes its covalent attachment to other proteins. In association with the E3 enzyme BRE1 (RNF20 and/or RNF40), it plays a role in transcription regulation by catalyzing the monoubiquitination of histone H2B at 'Lys-120' to form H2BK120ub1. H2BK120ub1 gives a specific tag for epigenetic transcriptional activation, elongation by RNA polymerase II, telomeric silencing, and is also a prerequisite for H3K4me and H3K79me formation. In vitro catalyzes 'Lys-11'-, as well as 'Lys-48'- and 'Lys-63'-linked polyubiquitination. Required for postreplication repair of UV-damaged DNA. Associates to the E3 ligase RAD18 to form the UBE2B-RAD18 ubiquitin ligase complex involved in mono-ubiquitination of DNA-associated PCNA on 'Lys-164'. May be involved in neurite outgrowth.
Domains: UQ_con (PF00179)

Reactions:
Adenosine triphosphate + ubiquitin + protein lysine = Adenosine monophosphate + Pyrophosphate + protein N-ubiquityllysine (experimental data)

Pathways:
protein ubiquitination; Ubiquitin mediated proteolysis (map04120)

Associated metabolites:
Adenosine monophosphate; Pyrophosphate; Adenosine triphosphate; Phosphate

Gene Ontology:
Biological process: response to drug; cellular response to insulin stimulus; spermatogenesis; response to hypoxia; in utero embryonic development; negative regulation of apoptotic process; canonical Wnt receptor signaling pathway; response to UV; protein stabilization; negative regulation of cAMP-mediated signaling; postreplication repair; proteasomal ubiquitin-dependent protein catabolic process; positive regulation of reciprocal meiotic recombination; maintenance of chromatin silencing; protein K48-linked ubiquitination; protein K11-linked ubiquitination; protein monoubiquitination; protein K63-linked ubiquitination; histone H2A ubiquitination; protein autoubiquitination; chiasma assembly; histone lysine demethylation; negative regulation of histone phosphorylation; sperm axoneme assembly; synaptonemal complex organization
Cellular component: cytoplasm; plasma membrane; nucleus; replication fork; nuclear chromatin; HULC complex; XY body
Function: catalytic activity; ligase activity; ligase activity, forming carbon-nitrogen bonds; acid-amino acid ligase activity; small conjugating protein ligase activity
Molecular function: ATP binding; ubiquitin-protein ligase activity
Process: metabolic process; biological regulation; regulation of biological process; regulation of metabolic process; regulation of macromolecule metabolic process; macromolecule metabolic process; macromolecule modification; protein modification process; post-translational protein modification; regulation of protein metabolic process

References:
PMID 14702039, PMID 15489334, PMID 1717990, PMID 20061386, PMID 2158443, PMID 1883845, PMID 10908344, PMID 17130289, PMID 17108083, PMID 11885984